Curated chemical-gene interactions, Comparative Toxicogenomics Database (part 39 of 50)
Organism: Mus musculus

- [the compound results in increased detection of oxidative stress] which affects regulation of mitochondrial membrane potential, in Skull, Osteoblasts, Cell Line, Transformed, Mitochondria (PMID 39111524)
- [[the compound results in increased detection of oxidative stress] which affects regulation of mitochondrial membrane potential] which results in increased membrane depolarization, in Skull, Osteoblasts, Cell Line, Transformed, Mitochondria (PMID 39111524)
- [the compound results in increased detection of oxidative stress] which results in increased abundance of 5-(6'-triphenylphosphoniumhexyl)-5,6-dihydro-6-phenyl-3,8-phenanthridinediammine, in Skull, Osteoblasts, Cell Line, Transformed, Mitochondria (PMID 39111524)
- [the compound results in increased detection of oxidative stress] which results in increased abundance of Malondialdehyde, in Kidney (PMID 37436358)
- [the compound results in increased detection of oxidative stress] which results in increased abundance of Nitric Oxide, in Kidney (PMID 36807594)
- [the compound results in increased detection of oxidative stress] which results in increased abundance of Reactive Oxygen Species, in Skull, Osteoblasts, Cell Line, Transformed (PMID 39111524)
- [the compound results in increased detection of oxidative stress] which results in increased membrane depolarization, in Skull, Osteoblasts, Cell Line, Transformed, Mitochondria (PMID 39111524)
- LRRK2 protein affects the reaction [the compound results in increased detection of oxidative stress], in Microglia, Cells, Cultured (PMID 32247534)
- protocatechuic acid inhibits the reaction [[the compound results in increased detection of oxidative stress] which results in increased abundance of Nitric Oxide], in Kidney (PMID 36807594)
- WASF2 protein promotes the reaction [the compound results in increased detection of oxidative stress], in Microglia, Cells, Cultured (PMID 32247534)
- the compound results in increased DNA-binding transcription factor activity, in RAW 264.7 Cells (PMID 30261164)
- sesamol inhibits the reaction [the compound results in increased DNA-binding transcription factor activity], in RAW 264.7 Cells (PMID 30261164)
- zinc protoporphyrin inhibits the reaction [sesamol inhibits the reaction [the compound results in increased DNA-binding transcription factor activity]], in RAW 264.7 Cells (PMID 30261164)
- the compound affects DNA methylation, in B-Lymphocytes (PMID 21212295)
- Tetrachlorodibenzodioxin affects the reaction [the compound affects DNA methylation], in B-Lymphocytes (PMID 21212295)
- coagulin-L inhibits the reaction [the compound results in increased DNA modification], in Liver (PMID 27568862)
- coagulin-L inhibits the reaction [[the compound results in increased DNA modification] which results in increased abundance of 8-Hydroxy-2'-Deoxyguanosine], in Liver (PMID 27568862)
- the compound results in increased DNA modification, in Liver (PMID 27568862)
- [the compound results in increased DNA modification] which results in increased abundance of 8-Hydroxy-2'-Deoxyguanosine, in Liver (PMID 27568862)
- the compound results in decreased dopamine uptake, in Embryo, Mammalian, Mesencephalon, Cells, Cultured (PMID 24991814)
- salvianolic acid B inhibits the reaction [the compound results in decreased dopamine uptake], in Embryo, Mammalian, Mesencephalon, Cells, Cultured (PMID 24991814)
- [2,4,5,2',4',5'-hexachlorobiphenyl co-treated with PCB 180 co-treated with 2,4,5,2',5'-pentachlorobiphenyl] inhibits the reaction [the compound results in increased endocytosis], in Macrophages, Cell Line (PMID 26141388)
- [2,4,5,2',4',5'-hexachlorobiphenyl co-treated with PCB 180] inhibits the reaction [the compound results in increased endocytosis], in Macrophages, Cell Line (PMID 26141388)
- 2,4,5,2',4',5'-hexachlorobiphenyl inhibits the reaction [the compound results in increased endocytosis], in Macrophages, Cell Line (PMID 26141388)
- [2,4,5,2',5'-pentachlorobiphenyl co-treated with 2,4,5,2',4',5'-hexachlorobiphenyl] inhibits the reaction [the compound results in increased endocytosis], in Macrophages, Cell Line (PMID 26141388)
- [2,4,5,2',5'-pentachlorobiphenyl co-treated with PCB 180] inhibits the reaction [the compound results in increased endocytosis], in Macrophages, Cell Line (PMID 26141388)
- 2,4,5,2',5'-pentachlorobiphenyl inhibits the reaction [the compound results in increased endocytosis], in Macrophages, Cell Line (PMID 26141388)
- the compound results in decreased endocytosis, in Bone Marrow, Dendritic Cells, Cells, Cultured (PMID 24561310)
- the compound results in increased endocytosis, in Macrophages, Cell Line (PMID 26141388)
- Niclosamide inhibits the reaction [the compound results in decreased endocytosis], in Bone Marrow, Dendritic Cells, Cells, Cultured (PMID 24561310)
- PCB 180 inhibits the reaction [the compound results in increased endocytosis], in Macrophages, Cell Line (PMID 26141388)
- diallyl disulfide inhibits the reaction [[[Ethanol results in decreased intestinal epithelial structure maintenance] which results in increased epithelial fluid transport] which results in increased transport of the compound], in Intestine, Small, Intestinal Mucosa (PMID 35526736)
- [[Ethanol results in decreased intestinal epithelial structure maintenance] which results in increased epithelial fluid transport] which results in increased transport of the compound, in Intestine, Small, Intestinal Mucosa (PMID 35526736)
- [bisphenol A results in decreased establishment of endothelial intestinal barrier] which results in increased abundance of the compound, in Serum (PMID 32540565)
- [[Methamphetamine results in decreased intestinal epithelial structure maintenance] which results in decreased establishment of endothelial intestinal barrier] which results in increased secretion of the compound, in Colon, Intestinal Mucosa (PMID 35390362)
- [Neomycin co-treated with Metronidazole co-treated with Ampicillin co-treated with Vancomycin] inhibits the reaction [[[Methamphetamine results in decreased intestinal epithelial structure maintenance] which results in decreased establishment of endothelial intestinal barrier] which results in increased secretion of the compound], in Colon, Intestinal Mucosa (PMID 35390362)
- TLR4 gene mutant form inhibits the reaction [[[Methamphetamine results in decreased intestinal epithelial structure maintenance] which results in decreased establishment of endothelial intestinal barrier] which results in increased secretion of the compound], in Colon, Intestinal Mucosa (PMID 35390362)
- [Benzo(a)pyrene co-treated with the compound] affects fatty acid biosynthetic process, in Macrophages, Cell Line (PMID 27329536)
- the compound affects fatty acid biosynthetic process, in Macrophages, Cell Line (PMID 27329536)
- Fast Green FCF inhibits the reaction [the compound affects feeding behavior] (PMID 31139084)
- the compound affects feeding behavior (PMID 31139084)
- Cholecalciferol inhibits the reaction [the compound results in decreased folic acid transport], in Embryo, Mammalian (PMID 25673501)
- the compound results in decreased folic acid transport, in Embryo, Mammalian (PMID 25673501)
- benzyloxycarbonyl-valyl-alanyl-aspartyl-fluoromethane inhibits the reaction [[triptolide co-treated with the compound] results in decreased glucose homeostasis], in Serum (PMID 30633930)
- benzyloxycarbonyl-valyl-alanyl-aspartyl-fluoromethane inhibits the reaction [[[triptolide co-treated with the compound] results in decreased glucose homeostasis] which results in decreased abundance of Blood Glucose], in Serum (PMID 30633930)
- the compound promotes the reaction [triptolide results in decreased glucose homeostasis], in Serum (PMID 30633930)
- the compound promotes the reaction [[triptolide results in decreased glucose homeostasis] which results in decreased abundance of Blood Glucose], in Serum (PMID 30633930)
- the compound results in decreased glucose homeostasis, in Serum (PMID 30633930)
- [the compound results in decreased glucose homeostasis] which results in decreased abundance of Blood Glucose, in Serum (PMID 30633930)
- necrostatin-1 inhibits the reaction [[triptolide co-treated with the compound] results in decreased glucose homeostasis], in Serum (PMID 30633930)
- necrostatin-1 inhibits the reaction [[[triptolide co-treated with the compound] results in decreased glucose homeostasis] which results in decreased abundance of Blood Glucose], in Serum (PMID 30633930)
- [triptolide co-treated with the compound] results in decreased glucose homeostasis, in Serum (PMID 30633930)
- [[triptolide co-treated with the compound] results in decreased glucose homeostasis] which results in decreased abundance of Blood Glucose, in Serum (PMID 30633930)
- triptolide promotes the reaction [the compound results in decreased glucose homeostasis], in Serum (PMID 30633930)
- triptolide promotes the reaction [[the compound results in decreased glucose homeostasis] which results in decreased abundance of Blood Glucose], in Serum (PMID 30633930)
- Acetylcysteine inhibits the reaction [NOX4 protein promotes the reaction [[the compound co-treated with IFNG1 protein] results in increased glucose import]], in Microglia, Cell Line, Transformed (PMID 36762617)
- [the compound co-treated with IFNG1 protein] results in increased glucose import, in Microglia, Cell Line, Transformed (PMID 36762617)
- NOX4 protein promotes the reaction [[the compound co-treated with IFNG1 protein] results in increased glucose import], in Microglia, Cell Line, Transformed (PMID 36762617)
- Acetylcysteine inhibits the reaction [NOX4 protein promotes the reaction [[[the compound co-treated with IFNG1 protein] affects glucose metabolic process] which results in decreased abundance of Glucose]], in Microglia, Cell Line, Transformed (PMID 36762617)
- [the compound co-treated with IFNG1 protein] affects glucose metabolic process, in Microglia, Cell Line, Transformed (PMID 36762617)
- [[the compound co-treated with IFNG1 protein] affects glucose metabolic process] which results in decreased abundance of Glucose, in Microglia, Cell Line, Transformed (PMID 36762617)
- NOX4 protein promotes the reaction [[[the compound co-treated with IFNG1 protein] affects glucose metabolic process] which results in decreased abundance of Glucose], in Microglia, Cell Line, Transformed (PMID 36762617)
- Folic Acid inhibits the reaction [the compound results in decreased glutathione biosynthetic process], in Liver (PMID 24177262)
- Folic Acid inhibits the reaction [the compound results in decreased glutathione biosynthetic process], in Placenta (PMID 24177262)
- [the compound co-treated with Galactosamine] results in decreased glutathione biosynthetic process, in Liver (PMID 30236599)
- the compound results in decreased glutathione biosynthetic process, in Liver (PMID 24177262)
- the compound results in decreased glutathione biosynthetic process, in Placenta (PMID 24177262)
- Plant Extracts inhibits the reaction [[the compound co-treated with Galactosamine] results in decreased glutathione biosynthetic process], in Liver (PMID 30236599)
- 3-methyladenine inhibits the reaction [anemoside B4 inhibits the reaction [[the compound affects glutathione metabolic process] which results in decreased abundance of Glutathione]], in Hepatocytes, Cells, Cultured (PMID 34051206)
- 8-oxoberberine inhibits the reaction [[the compound co-treated with Galactosamine] results in increased glutathione metabolic process], in Liver (PMID 35691465)
- 8-oxoberberine inhibits the reaction [[[the compound co-treated with Galactosamine] results in increased glutathione metabolic process] which results in decreased abundance of Glutathione], in Liver (PMID 35691465)
- [[Air Pollutants results in increased abundance of Particulate Matter] which co-treated with the compound] affects glutathione metabolic process, in Spleen (PMID 35098763)
- [[Air Pollutants results in increased abundance of Particulate Matter] which co-treated with the compound] affects glutathione metabolic process, in Kidney (PMID 35098763)
- [[[Air Pollutants results in increased abundance of Particulate Matter] which co-treated with the compound] affects glutathione metabolic process] which results in decreased abundance of Glutathione, in Spleen (PMID 35098763)
- [[[Air Pollutants results in increased abundance of Particulate Matter] which co-treated with the compound] affects glutathione metabolic process] which results in decreased abundance of Glutathione, in Kidney (PMID 35098763)
- anemoside B4 inhibits the reaction [[the compound affects glutathione metabolic process] which results in decreased abundance of Glutathione], in Hepatocytes, Cells, Cultured (PMID 34051206)
- Berberine inhibits the reaction [[the compound co-treated with Galactosamine] results in increased glutathione metabolic process], in Liver (PMID 35691465)
- Berberine inhibits the reaction [[[the compound co-treated with Galactosamine] results in increased glutathione metabolic process] which results in decreased abundance of Glutathione], in Liver (PMID 35691465)
- Dexamethasone inhibits the reaction [[the compound affects glutathione metabolic process] which results in decreased abundance of Glutathione], in Spleen (PMID 37177863)
- Dexamethasone inhibits the reaction [[the compound affects glutathione metabolic process] which results in decreased abundance of Glutathione], in Liver (PMID 37177863)
- Dexamethasone inhibits the reaction [[the compound affects glutathione metabolic process] which results in decreased abundance of Glutathione], in Lung (PMID 37177863)
- Dexamethasone inhibits the reaction [[[the compound co-treated with IL10 protein] affects glutathione metabolic process] which results in decreased abundance of Glutathione], in Spleen (PMID 37177863)
- Dexamethasone inhibits the reaction [[[the compound co-treated with IL10 protein] affects glutathione metabolic process] which results in decreased abundance of Glutathione], in Liver (PMID 37177863)
- Dexamethasone inhibits the reaction [[[the compound co-treated with IL10 protein] affects glutathione metabolic process] which results in decreased abundance of Glutathione], in Lung (PMID 37177863)
- [Ethanol co-treated with the compound] affects glutathione metabolic process, in Liver (PMID 37860953)
- [[Ethanol co-treated with the compound] affects glutathione metabolic process] which results in decreased abundance of Glutathione, in Liver (PMID 37860953)
- [Ethanol co-treated with the compound co-treated with Acetylcysteine] affects glutathione metabolic process, in Liver (PMID 37860953)
- [[Ethanol co-treated with the compound co-treated with Acetylcysteine] affects glutathione metabolic process] which results in decreased abundance of Glutathione, in Liver (PMID 37860953)
- [Ethanol co-treated with the compound co-treated with Silymarin] affects glutathione metabolic process, in Liver (PMID 37860953)
- [[Ethanol co-treated with the compound co-treated with Silymarin] affects glutathione metabolic process] which results in decreased abundance of Glutathione, in Liver (PMID 37860953)
- Hemin inhibits the reaction [[the compound co-treated with Galactosamine] results in increased glutathione metabolic process], in Liver (PMID 35691465)
- Hemin inhibits the reaction [[[the compound co-treated with Galactosamine] results in increased glutathione metabolic process] which results in decreased abundance of Glutathione], in Liver (PMID 35691465)
- the compound affects glutathione metabolic process, in Hepatocytes, Cells, Cultured (PMID 34051206)
- the compound affects glutathione metabolic process, in Spleen (PMID 37177863)
- the compound affects glutathione metabolic process, in Liver (PMID 37177863)
- the compound affects glutathione metabolic process, in Lung (PMID 37177863)
- [the compound affects glutathione metabolic process] which results in decreased abundance of Glutathione, in Hepatocytes, Cells, Cultured (PMID 34051206)
- [the compound affects glutathione metabolic process] which results in decreased abundance of Glutathione, in Spleen (PMID 37177863)
- [the compound affects glutathione metabolic process] which results in decreased abundance of Glutathione, in Liver (PMID 37177863)
- [the compound affects glutathione metabolic process] which results in decreased abundance of Glutathione, in Lung (PMID 37177863)
- [the compound co-treated with Galactosamine] results in increased glutathione metabolic process, in Liver (PMID 35691465)
- [[the compound co-treated with Galactosamine] results in increased glutathione metabolic process] which results in decreased abundance of Glutathione, in Liver (PMID 35691465)
- [the compound co-treated with IL10 protein] affects glutathione metabolic process, in Spleen (PMID 37177863)
- [the compound co-treated with IL10 protein] affects glutathione metabolic process, in Liver (PMID 37177863)
- [the compound co-treated with IL10 protein] affects glutathione metabolic process, in Lung (PMID 37177863)
- [[the compound co-treated with IL10 protein] affects glutathione metabolic process] which results in decreased abundance of Glutathione, in Spleen (PMID 37177863)
- [[the compound co-treated with IL10 protein] affects glutathione metabolic process] which results in decreased abundance of Glutathione, in Liver (PMID 37177863)
- [[the compound co-treated with IL10 protein] affects glutathione metabolic process] which results in decreased abundance of Glutathione, in Lung (PMID 37177863)
- the compound results in increased glutathione metabolic process, in Spleen (PMID 35833596)
- [the compound results in increased glutathione metabolic process] which results in decreased abundance of Glutathione, in Spleen (PMID 35833596)
- Polystyrenes promotes the reaction [the compound results in increased glutathione metabolic process], in Spleen (PMID 35833596)
- Polystyrenes promotes the reaction [[the compound results in increased glutathione metabolic process] which results in decreased abundance of Glutathione], in Spleen (PMID 35833596)
- Silymarin inhibits the reaction [[the compound co-treated with Galactosamine] results in increased glutathione metabolic process], in Liver (PMID 35691465)
- Silymarin inhibits the reaction [[[the compound co-treated with Galactosamine] results in increased glutathione metabolic process] which results in decreased abundance of Glutathione], in Liver (PMID 35691465)
- TLR4 protein affects the reaction [[the compound affects glutathione metabolic process] which results in decreased abundance of Glutathione], in Spleen (PMID 37177863)
- TLR4 protein affects the reaction [[the compound affects glutathione metabolic process] which results in decreased abundance of Glutathione], in Liver (PMID 37177863)
- TLR4 protein affects the reaction [[the compound affects glutathione metabolic process] which results in decreased abundance of Glutathione], in Lung (PMID 37177863)
- TLR4 protein affects the reaction [[[the compound co-treated with IL10 protein] affects glutathione metabolic process] which results in decreased abundance of Glutathione], in Spleen (PMID 37177863)
- TLR4 protein affects the reaction [[[the compound co-treated with IL10 protein] affects glutathione metabolic process] which results in decreased abundance of Glutathione], in Liver (PMID 37177863)
- TLR4 protein affects the reaction [[[the compound co-treated with IL10 protein] affects glutathione metabolic process] which results in decreased abundance of Glutathione], in Lung (PMID 37177863)
- TLR4 protein affects the reaction [TNFRSF1A protein affects the reaction [[the compound affects glutathione metabolic process] which results in decreased abundance of Glutathione]], in Liver (PMID 37177863)
- TLR4 protein affects the reaction [TNFRSF1A protein affects the reaction [[[the compound co-treated with IL10 protein] affects glutathione metabolic process] which results in decreased abundance of Glutathione]], in Spleen (PMID 37177863)
- TLR4 protein affects the reaction [TNFRSF1A protein affects the reaction [[[the compound co-treated with IL10 protein] affects glutathione metabolic process] which results in decreased abundance of Glutathione]], in Liver (PMID 37177863)
- TLR4 protein affects the reaction [TNFRSF1A protein affects the reaction [[[the compound co-treated with IL10 protein] affects glutathione metabolic process] which results in decreased abundance of Glutathione]], in Lung (PMID 37177863)
- TNFRSF1A protein affects the reaction [[the compound affects glutathione metabolic process] which results in decreased abundance of Glutathione], in Spleen (PMID 37177863)
- TNFRSF1A protein affects the reaction [[the compound affects glutathione metabolic process] which results in decreased abundance of Glutathione], in Liver (PMID 37177863)
- TNFRSF1A protein affects the reaction [[the compound affects glutathione metabolic process] which results in decreased abundance of Glutathione], in Lung (PMID 37177863)
- TNFRSF1A protein affects the reaction [[[the compound co-treated with IL10 protein] affects glutathione metabolic process] which results in decreased abundance of Glutathione], in Spleen (PMID 37177863)
- TNFRSF1A protein affects the reaction [[[the compound co-treated with IL10 protein] affects glutathione metabolic process] which results in decreased abundance of Glutathione], in Liver (PMID 37177863)
- TNFRSF1A protein affects the reaction [[[the compound co-treated with IL10 protein] affects glutathione metabolic process] which results in decreased abundance of Glutathione], in Lung (PMID 37177863)
- TNFRSF1A protein affects the reaction [TLR4 protein affects the reaction [[the compound affects glutathione metabolic process] which results in decreased abundance of Glutathione]], in Liver (PMID 37177863)
- TNFRSF1A protein affects the reaction [TLR4 protein affects the reaction [[[the compound co-treated with IL10 protein] affects glutathione metabolic process] which results in decreased abundance of Glutathione]], in Spleen (PMID 37177863)
- TNFRSF1A protein affects the reaction [TLR4 protein affects the reaction [[[the compound co-treated with IL10 protein] affects glutathione metabolic process] which results in decreased abundance of Glutathione]], in Liver (PMID 37177863)
- TNFRSF1A protein affects the reaction [TLR4 protein affects the reaction [[[the compound co-treated with IL10 protein] affects glutathione metabolic process] which results in decreased abundance of Glutathione]], in Lung (PMID 37177863)
- zinc protoporphyrin inhibits the reaction [8-oxoberberine inhibits the reaction [[the compound co-treated with Galactosamine] results in increased glutathione metabolic process]], in Liver (PMID 35691465)
- zinc protoporphyrin inhibits the reaction [8-oxoberberine inhibits the reaction [[[the compound co-treated with Galactosamine] results in increased glutathione metabolic process] which results in decreased abundance of Glutathione]], in Liver (PMID 35691465)
- Carticaine inhibits the reaction [the compound results in decreased glutathione peroxidase activity], in Kidney (PMID 32687258)
- cynatratoside-C inhibits the reaction [the compound results in increased glutathione peroxidase activity], in Mammary Glands, Animal (PMID 29113806)
- Dexamethasone inhibits the reaction [the compound results in decreased glutathione peroxidase activity], in Kidney (PMID 32687258)
- Dexamethasone inhibits the reaction [the compound results in decreased glutathione peroxidase activity], in Lung (PMID 38511873)
- hibifolin inhibits the reaction [the compound results in decreased glutathione peroxidase activity], in Lung (PMID 38511873)
- the compound results in decreased glutathione peroxidase activity, in Kidney (PMID 32687258)
- the compound results in decreased glutathione peroxidase activity, in Lung (PMID 38511873)
- the compound results in increased glutathione peroxidase activity, in Mammary Glands, Animal (PMID 29113806)
- [Ethanol co-treated with the compound] results in decreased glutathione transferase activity, in Liver (PMID 37860953)
- [the compound co-treated with Galactosamine] results in increased glutathione transferase activity, in Liver (PMID 19153979)
- [Ethylene Chlorohydrin co-treated with the compound] results in decreased glycogen biosynthetic process, in Liver (PMID 31499194)
- Sirolimus inhibits the reaction [[Ethylene Chlorohydrin co-treated with the compound] results in decreased glycogen biosynthetic process], in Liver (PMID 31499194)
- the compound inhibits the reaction [2,4-Dinitrophenol inhibits the reaction [Oligomycins results in decreased glycolytic process]], in Macrophages, Cells, Cultured (PMID 26358042)
- the compound promotes the reaction [Glucose results in increased glycolytic process], in Macrophages, Cells, Cultured (PMID 26358042)
- the compound results in increased glycolytic process, in Macrophages, Cells, Cultured (PMID 26358042)
- [MYH6 protein modified form co-treated with the compound co-treated with protosappanin A] affects glycolytic process, in Spleen, Dendritic Cells (PMID 31078745)
- 8-oxoberberine promotes the reaction [[the compound co-treated with Galactosamine] results in increased hemoglobin metabolic process], in Liver (PMID 35691465)
- 8-oxoberberine promotes the reaction [[[the compound co-treated with Galactosamine] results in increased hemoglobin metabolic process] which results in increased abundance of Bilirubin], in Liver (PMID 35691465)
- 8-oxoberberine promotes the reaction [[[the compound co-treated with Galactosamine] results in increased hemoglobin metabolic process] which results in increased abundance of Carbon Monoxide], in Liver (PMID 35691465)
- Hemin promotes the reaction [[the compound co-treated with Galactosamine] results in increased hemoglobin metabolic process], in Liver (PMID 35691465)
- Hemin promotes the reaction [[[the compound co-treated with Galactosamine] results in increased hemoglobin metabolic process] which results in increased abundance of Bilirubin], in Liver (PMID 35691465)
- Hemin promotes the reaction [[[the compound co-treated with Galactosamine] results in increased hemoglobin metabolic process] which results in increased abundance of Carbon Monoxide], in Liver (PMID 35691465)
- [the compound co-treated with Galactosamine] results in increased hemoglobin metabolic process, in Liver (PMID 35691465)
- [[the compound co-treated with Galactosamine] results in increased hemoglobin metabolic process] which results in increased abundance of Bilirubin, in Liver (PMID 35691465)
- [[the compound co-treated with Galactosamine] results in increased hemoglobin metabolic process] which results in increased abundance of Carbon Monoxide, in Liver (PMID 35691465)
- zinc protoporphyrin inhibits the reaction [8-oxoberberine promotes the reaction [[the compound co-treated with Galactosamine] results in increased hemoglobin metabolic process]], in Liver (PMID 35691465)
- zinc protoporphyrin inhibits the reaction [8-oxoberberine promotes the reaction [[[the compound co-treated with Galactosamine] results in increased hemoglobin metabolic process] which results in increased abundance of Bilirubin]], in Liver (PMID 35691465)
- zinc protoporphyrin inhibits the reaction [8-oxoberberine promotes the reaction [[[the compound co-treated with Galactosamine] results in increased hemoglobin metabolic process] which results in increased abundance of Carbon Monoxide]], in Liver (PMID 35691465)
- intybin inhibits the reaction [the compound results in increased heterotypic cell-cell adhesion], in Aorta, Endothelial Cells (PMID 33684389)
- the compound results in increased heterotypic cell-cell adhesion, in Aorta, Endothelial Cells (PMID 33684389)
- the compound results in increased histamine secretion mediated by immunoglobulin, in Urine (PMID 17296442)
- [bisphenol A affects the susceptibility to [the compound co-treated with IFNG protein]] which results in increased histone H3 acetylation, in Macrophages, Peritoneal, Cells, Cultured (PMID 29718165)
- [mono-(2-ethylhexyl)phthalate affects the reaction [the compound co-treated with IFNG protein]] which results in increased histone H3 acetylation, in Macrophages, Peritoneal, Cells, Cultured (PMID 29718165)
- the compound results in decreased histone H3-K14 acetylation, in Lung, Alveolar Epithelial Cells (PMID 30942577)
- the compound results in decreased histone H3-K23 acetylation, in Lung, Alveolar Epithelial Cells (PMID 30942577)
- [bisphenol A affects the susceptibility to [the compound co-treated with IFNG protein]] which results in decreased histone H3-K36 dimethylation, in Macrophages, Peritoneal, Cells, Cultured (PMID 29718165)
- [LLY-507 affects the susceptibility to [the compound co-treated with IFNG protein]] which results in decreased histone H3-K36 dimethylation, in Macrophages, Peritoneal, Cells, Cultured (PMID 29718165)
- [mono-(2-ethylhexyl)phthalate affects the reaction [the compound co-treated with IFNG protein]] which results in decreased histone H3-K36 dimethylation, in Macrophages, Peritoneal, Cells, Cultured (PMID 29718165)
- [SMYD2 mRNA affects the susceptibility to [the compound co-treated with IFNG protein]] which results in increased histone H3-K36 dimethylation, in Macrophages, Peritoneal, Cells, Cultured (PMID 29718165)
- Dexamethasone inhibits the reaction [[[IL10 protein co-treated with the compound] affects hormone metabolic process] which results in decreased abundance of Corticosterone], in Serum (PMID 37177863)

Compound: Lipopolysaccharides (MeSH D008070)
